Pathway: glycerophospholipid metabolism
Organism: Staphylococcus aureus (strain MSSA476)

Class: Membrane lipid metabolism

Member: Glycerol-3-phosphate dehydrogenase [NAD(P)+], gene gpsA (SAS1415), UniProt Q6G989, EC 1.1.1.94
  dihydroxyacetone phosphate + NADH + H(+) => sn-glycerol 3-phosphate + NAD(+) [RHEA:11092]
  dihydroxyacetone phosphate + NADPH + H(+) => sn-glycerol 3-phosphate + NADP(+) [RHEA:11096]
  Location: Cytoplasm
  Evidence for the pathway: by sequence model
Member: Heptaprenylglyceryl phosphate synthase, gene pcrB (SAS1829), UniProt Q6G827, EC 2.5.1.n9
  sn-glycerol 1-phosphate + all-trans-heptaprenyl diphosphate = 3-heptaprenyl-sn-glycero-1-phosphate + diphosphate [RHEA:33495]
  Cofactors: Mg(2+)
  Evidence for the pathway: by sequence model
